5-hydroxymethylcytosine (cpd35678) in ModelSEED biochemistry

formula C5H7N3O2, charge 0, mass 141.129; SMILES Nc1[nH]c(=O)ncc1CO; InChIKey RYVNIFSIEDRLSJ-UHFFFAOYSA-N

Synonyms: HMC

MetaCyc CPD-15531

Formed in:
- H2O + 5-hydroxymethylcytidine 5'-phosphate <=> ribose-5-phosphate + 5-hydroxymethylcytosine (rxn41419, EC 3.2.2.-)
Consumed in:
- S-Adenosyl-L-methionine + 5-hydroxymethylcytosine <=> S-Adenosyl-homocysteine + H+ + 2-methoxy-4-amino-5-hydroxymethylpyrimidine (rxn42312)